6-phosphofructokinase, liver type (PFKL, UniProt P17858)

Organism: Homo sapiens
Cofactors: Magnesium
EC: 2.7.1.11
Copies in the complex: 4

Reactions catalysed
Fructose 6-phosphate + Adenosine triphosphate => Fructose 1,6-bisphosphate + Adenosine diphosphate

Function
Catalyzes the third step of glycolysis, the phosphorylation of fructose-6-phosphate (F6P) by ATP to generate fructose-1,6-bisphosphate (FBP) and ADP.